Organism: Mus musculus
Assembly: Heterodimer

Components:
1. Plau (Urokinase-type plasminogen activator, UniProt P06869), 1 copy
2. Serpine1 (Plasminogen activator inhibitor 1, UniProt P22777), 1 copy

Evidence: biological system reconstruction evidence based on orthology evidence used in manual assertion (ECO:0005544)
References: PMID 21199867

Complex: uPA-PAI-1 complex
Complex Portal accession: CPX-495
Also called: uPA-PAI-1 Michaelis complex; PLAU-SERPINE1 complex

Regulates the activity of the plasminogen activation system, an extracellular proteolytic cascade. Inhibited form of urokinase plasminogen activator uPA (Plau), an enzyme responsible for the cleavage of plasminogen (P20918) to form plasmin. Formation of the complex plays a crucial role in fibrinolysis, cell adhesion and migration and tissue remodeling including tumor progression and metastasis.

Properties: Pai-1 inhibits uPA by formation of initial (Michaelis) complex and then by formation of covalently linked complex. Pai-1 reactive center loop serves as a bait to attract uPA onto the top of the PAI-1 molecule. The reactive center loop interacts extensively with the uPA catalytic site, accounting for about two-thirds of the total contact area. Additionally, almost all uPA exosite loops, are involved in the interaction with PAI-1. This complex shows significant differences from the structure of its tissue-type plasminogen activator analogue, the tPA-PAI-1 Michaelis complex (CPX-518).

Gene Ontology: serine protease inhibitor complex (GO:0097180); negative regulation of plasminogen activation (GO:0010757); negative regulation of fibrinolysis (GO:0051918)